EC 2.8.3.2: oxalate CoA-transferase

Other names: succinyl--beta-ketoacyl-CoA transferase
Class: Transferases (EC 2.-.-.-) > Transferring sulfur-containing groups (EC 2.8.-.-) > CoA-transferases (EC 2.8.3.-)
Reaction catalysed:
- oxalate + succinyl-CoA = oxalyl-CoA + succinate
Rhea reactions: oxalate + succinyl-CoA = oxalyl-CoA + succinate (RHEA:23588)
